# DNF1-LEM3 P4-ATPase complex
Organism: Saccharomyces cerevisiae S288C
Complex Portal accession: CPX-1021
Also called: DNF1-LEM3 phospholipid flippase complex; LEM3-DNF1 complex; Aminophospholipid translocase complex; APLT complex

A membrane pump which actively translocates, or flips, phospholipids across cell membranes from the exoplasmic to the cytoplasmic leaflet of the lipid bilayer. This generates and maintains membrane lipid asymmetry, a property essential for a wide variety of cellular processes such as vesicle budding and intracellular vesicle trafficking. Transport is accomplished by cyclic changes between two main enzyme conformations, during which the DNF1 ATPase is phosphorylated by ATP at a conserved aspartate residue (Asp-667) and subsequently dephosphorylated. These processes are coupled to vectorial transport and counter-transport by a controlled opening and closing of cytoplasmic and exoplasmic pathways, which give access to the ion-binding sites that are buried inside the membrane-spanning region of the pump. Also involved in transport of the tryptophan permease TAT2 to the plasma membrane.

Properties: The membrane domain of DNF1 serves as the pathway for translocation of lipid substrates across cell membranes and is predicted to contain 10 transmembrane segments. LEM3 is a membrane glycoprotein.

Gene Ontology: ATP binding (GO:0005524); ATPase-coupled intramembrane lipid transporter activity (GO:0140326); phospholipid-translocating ATPase complex (GO:1990531); phospholipid translocation (GO:0045332)

Components:
DNF1 (Phospholipid-transporting ATPase DNF1, UniProt P32660)
LEM3 (Phospholipid-transporting ATPase accessory subunit LEM3, UniProt P42838)

EC: 3.6.3.1
Evidence: physical interaction evidence used in manual assertion (ECO:0000353); intact:EBI-1560179
References: PMID 27458383